# SMARCB1
Type: protein
Organism: Homo sapiens
Identifier: Q12824
Protein name: SWI/SNF-related matrix-associated actin-dependent regulator of chromatin subfamily B member 1

Curated causal relations that act on it:
1. CHFR (E3 ubiquitin-protein ligase CHFR) destabilizes SMARCB1 by polyubiquitination.
  Evidence (PMID 22285184; Chlorocebus aethiops, COS-7 cell): Here we report that CHFR interacts with BRG1, SNF5, and BAF60a of the SWI/SNF-like BAF complex and ubiquitinates them to target for degradation through a proteasome-mediated pathway, and that SRG3/mBAF155 stabilizes these components by blocking their interaction with CHFR. These results suggest that CHFR enhances the degradation of the components of the SWI/SNF-like BAF complex by inducing their poly-ubiquitination.